Regulated entity: GLRB
Type: protein
Organism: Homo sapiens
Identifier: P48167
Protein name: Glycine receptor subunit beta

Curated causal relations that act on it:
- glycine (small molecule) up-regulates the activity of GLRB by chemical activation.
  Evidence (PMID 18721822; Homo sapiens, retina, spinal cord, brain stem): The glycine receptor chloride channel (GlyR), a member of the pentameric Cys-loop ion channel receptor family, mediates inhibitory neurotransmission in the spinal cord, brainstem and retina.
- SRC (Proto-oncogene tyrosine-protein kinase Src) up-regulates GLRB by phosphorylation at Tyr435 (RDFELSNyDCYGKPI).
  Evidence (PMID 11882681; Homo sapiens, neuron, brain, kidney): These findings indicate that glyr function is upregulated by ptks and this modulation is dependent on the tyrosine-413 residue of the beta subunit.